Left side:
- N-acetyl-L-tryptophan [N-acetyl-L-tryptophanate]: CHEBI:143877; formula C13H13N2O3, charge -1; SMILES CC(=O)N[C@@H](Cc1c[nH]c2ccccc12)C(=O)[O-]
- H2O [water]: CHEBI:15377; formula H2O, charge 0; SMILES O
Right side:
- L-tryptophan [L-tryptophan zwitterion]: CHEBI:57912; formula C11H12N2O2, charge 0; SMILES [NH3+][C@@H](Cc1c[nH]c2ccccc12)C(=O)[O-]
- acetate: CHEBI:30089; formula C2H3O2, charge -1; SMILES CC(=O)[O-]
Reaction SMILES (left to right): CC(=O)N[C@@H](C/C1=C/NC2=CC=CC=C21)C(=O)[O-].[H]O[H]>>[NH3+][C@@H](CC1=CNC2=C1C=CC=C2)C(=O)[O-].CC(=O)[O-]
Status: approved, chemically balanced.

Enzymes curated in Swiss-Prot (3 proteins, 3 organisms):
- Mus musculus (Mouse): Acy3, N-acyl-aromatic-L-amino acid amidohydrolase (carboxylate-forming) (Q91XE4; experimental; PMID:17012540)
- Homo sapiens (Human): ACY3, N-acyl-aromatic-L-amino acid amidohydrolase (carboxylate-forming) (Q96HD9; by similarity)
- Rattus norvegicus (Rat): Acy3, N-acyl-aromatic-L-amino acid amidohydrolase (carboxylate-forming) (Q5M876; by similarity)

Literature: PMID:17012540

These participants make up RHEA:86767: N-acetyl-L-tryptophan + H2O = L-tryptophan + acetate
Specific form of: an N-acyl-aromatic L-alpha-amino acid + H2O = an aromatic L-alpha-amino acid + a carboxylate (RHEA:54184)
